Pathway figure: Signaling Circuitries Controlling Stem Cell Fate: To Be or Not To Be
Paper: Signaling Circuitries Controlling Stem Cell Fate: To Be or Not To Be. Ramiro Iglesias-Bartolome, et al. Curr Opin Cell Biol. ;23(6):716-723. PMC3391582, F2
Possible Homo sapiens genes, matched automatically to the figure's text: LRP6, LRP5, LGR5, LGR6, TSC2, RHEB, MTOR

Caption: A) Wnt family members initiate signaling by interacting with Frizzled (FZ) receptors and LRP5 or LRP6. Wnt stimulates a variety of intracellular signaling routes, including the canonical β-catenin pathway wherein β-catenin is stabilized due to GSK3 inhibition and translocates to the nucleus, where it promotes stem cell self-renewal. However, GSK3 inhibition may also result in the activation of mTOR due to inactivation of the TSC2, which inhibits RHEB, thereby initiating mTOR-driven stem cell senescence programs. B) The GPCR-like LGR5 and 6 are expressed in stem cells, where they potentiate Wnt signaling when bound to R-spondins (RSp). LGR5/6 may be able to activate G proteins in response to R-spondins or other ligands. C) The release of the neurotransmitter acetylcholine promotes the growth of stem cells in the salivary gland by acting on Gαq-coupled muscarinic 1 (M1) receptors though Ca+2 release and activation of PKC. D) Notch signaling is dispensable for stem cell self-renewal but necessary to induce differentiation of epithelial stem cells. LGN, NuMA and dynactin (Dctn1) control asymmetric cell division and differentiation by activating Notch signaling. The distribution of asymmetric cell division components is polarized in mitotic basal keratinocytes, where they form an apical crescent of LGN and an interacting partner, NuMA. NuMA in turn binds microtubules and interacts with cytoplasmic Dctn1. LGN is thought to be recruited to the cell membrane through Gαi3.
